Fatty acid beta-oxidation in Yersinia pestis bv. Antiqua (strain Nepal516)

Class: Lipid metabolism

Member: 3-ketoacyl-CoA thiolase, gene fadA (YPN_0197), UniProt Q1CNA0, EC 2.3.1.16
  an acyl-CoA + acetyl-CoA = a 3-oxoacyl-CoA + CoA [RHEA:21564]
  Location: Cytoplasm
  Evidence for the pathway: by sequence model
Member: Fatty acid oxidation complex subunit alpha, gene fadB (YPN_0198), UniProt Q1CN99, EC 4.2.1.17, 5.1.2.3, 5.3.3.8, 1.1.1.35
  a (3S)-3-hydroxyacyl-CoA + NAD(+) = a 3-oxoacyl-CoA + NADH + H(+) [RHEA:22432]
  a (3S)-3-hydroxyacyl-CoA = a (2E)-enoyl-CoA + H2O [RHEA:16105]
  a 4-saturated-(3S)-3-hydroxyacyl-CoA = a (3E)-enoyl-CoA + H2O [RHEA:20724]
  (3S)-3-hydroxybutanoyl-CoA = (3R)-3-hydroxybutanoyl-CoA [RHEA:21760]
  a (3Z)-enoyl-CoA = a 4-saturated (2E)-enoyl-CoA [RHEA:45900]
  a (3E)-enoyl-CoA = a 4-saturated (2E)-enoyl-CoA [RHEA:45228]
  Function: Involved in the aerobic and anaerobic degradation of long-chain fatty acids via beta-oxidation cycle. Catalyzes the formation of 3-oxoacyl-CoA from enoyl-CoA via L-3-hydroxyacyl-CoA. It can also use D-3-hydroxyacyl-CoA and cis-3-enoyl-CoA as substrate.
  Evidence for the pathway: by sequence model
Member: 3-ketoacyl-CoA thiolase, gene fadI (YPN_2201), UniProt Q1CHK1, EC 2.3.1.16
  an acyl-CoA + acetyl-CoA = a 3-oxoacyl-CoA + CoA [RHEA:21564]
  Location: Cytoplasm
  Evidence for the pathway: by sequence model
Member: Fatty acid oxidation complex subunit alpha, gene fadJ (YPN_2200), UniProt Q1CHK2, EC 4.2.1.17, 5.1.2.3, 1.1.1.35
  a (3S)-3-hydroxyacyl-CoA = a (2E)-enoyl-CoA + H2O [RHEA:16105]
  a 4-saturated-(3S)-3-hydroxyacyl-CoA = a (3E)-enoyl-CoA + H2O [RHEA:20724]
  a (3S)-3-hydroxyacyl-CoA + NAD(+) = a 3-oxoacyl-CoA + NADH + H(+) [RHEA:22432]
  (3S)-3-hydroxybutanoyl-CoA = (3R)-3-hydroxybutanoyl-CoA [RHEA:21760]
  Location: Cytoplasm
  Function: Catalyzes the formation of a hydroxyacyl-CoA by addition of water on enoyl-CoA. Also exhibits 3-hydroxyacyl-CoA epimerase and 3-hydroxyacyl-CoA dehydrogenase activities.
  Evidence for the pathway: by sequence model
